# 3-epihydroxy-2'-deoxymugineic acid,2-oxoglutarate:oxygen oxidoreductase (2-hydroxylating)
KEGG reaction R12826

Equation
3-Epihydroxy-2'-deoxymugineic acid + 2-Oxoglutarate + Oxygen <=> 3-Epihydroxymugineic acid + Succinate + CO2

Compounds
  Oxygen (C00007, O2)
  CO2 (C00011, CO2)
  2-Oxoglutarate (C00026, C5H6O5)
  Succinate (C00042, C4H6O4)
  3-Epihydroxymugineic acid (C15501, C12H20N2O9)
  3-Epihydroxy-2'-deoxymugineic acid (C15502, C12H20N2O8)

Substrate-product pairs
  3-Epihydroxymugineic acid / 3-Epihydroxy-2'-deoxymugineic acid (RC00773)

Pathways
  Biosynthesis of various plant secondary metabolites (map00999)
  Metabolic pathways (map01100)
  Biosynthesis of secondary metabolites (map01110)

Modules
  Mugineic acid biosynthesis, methionine => 3-epihydroxymugineic acid (M00953)

Enzymes
  2'-deoxymugineic-acid 2'-dioxygenase (EC 1.14.11.24)

Orthologs
  2'-deoxymugineic-acid 2'-dioxygenase / mugineic-acid 3-dioxygenase (IDS3_2, K18054)
